Curated chemical-gene interactions, Comparative Toxicogenomics Database
Organism: Rattus norvegicus

The compound results in decreased expression of mRNA:
- Il1a, Mmp3 (PMID 17696279)
- Pck1 (PMID 17651728)

The compound results in increased activity of protein:
- Gck (PMID 17651728)
- Nos3 (PMID 17658639)

The compound results in increased expression of mRNA:
- Hamp (PMID 25168077)
- Npy (PMID 11398143)

The compound results in increased expression of:
- Il6, Tnf (PMID 25168077)

The compound results in decreased expression of:
- Lep (PMID 25168077)

The compound results in decreased activity of protein:
- Ptpn2 (PMID 11936837)

Interactions in context:
- Acetylcysteine promotes the reaction [the compound results in decreased activity of [FOS protein binds to JUN protein]] (PMID 17696279)
- the compound results in decreased activity of [FOS protein binds to JUN protein] (PMID 17696279)
- the compound inhibits the reaction [Streptozocin results in increased expression of G6PC1 mRNA] (PMID 12446591)
- the compound inhibits the reaction [Streptozocin results in increased expression of PCK1 mRNA] (PMID 12446591)
- the compound inhibits the reaction [Streptozocin results in decreased expression of SLC2A4 protein] (PMID 12083368)

Effects on cell and tissue processes:
- the compound affects cellular iron ion homeostasis, in Liver (PMID 25168077)
- the compound affects cellular iron ion homeostasis, in Spleen (PMID 25168077)
- the compound affects cellular iron ion homeostasis, in Heart (PMID 25168077)
- the compound inhibits the reaction [sodium arsenite affects positive regulation of superoxide anion generation], in Aorta, Thoracic (PMID 17658639)
- the compound inhibits the reaction [Uric Acid affects positive regulation of superoxide anion generation], in Aorta, Thoracic (PMID 17658639)
- Glyburide inhibits the reaction [the compound inhibits the reaction [sodium arsenite affects positive regulation of superoxide anion generation]], in Aorta, Thoracic (PMID 17658639)
- Glyburide inhibits the reaction [the compound inhibits the reaction [Uric Acid affects positive regulation of superoxide anion generation]], in Aorta, Thoracic (PMID 17658639)
- the compound inhibits the reaction [sodium arsenite inhibits the reaction [Acetylcholine inhibits the reaction [Phenylephrine affects positive regulation of vasoconstriction]]], in Aorta, Thoracic (PMID 17658639)
- the compound inhibits the reaction [Uric Acid inhibits the reaction [Acetylcholine inhibits the reaction [Phenylephrine affects positive regulation of vasoconstriction]]], in Aorta, Thoracic (PMID 17658639)
- Glyburide inhibits the reaction [the compound inhibits the reaction [sodium arsenite inhibits the reaction [Acetylcholine inhibits the reaction [Phenylephrine affects positive regulation of vasoconstriction]]]], in Aorta, Thoracic (PMID 17658639)
- Glyburide inhibits the reaction [the compound inhibits the reaction [Uric Acid inhibits the reaction [Acetylcholine inhibits the reaction [Phenylephrine affects positive regulation of vasoconstriction]]]], in Aorta, Thoracic (PMID 17658639)
- the compound affects response to oxidative stress, in Aorta, Thoracic (PMID 17658639)
- the compound results in decreased response to sodium arsenite, in Aorta, Thoracic (PMID 17658639)
- Glyburide inhibits the reaction [the compound results in decreased response to sodium arsenite], in Aorta, Thoracic (PMID 17658639)
- the compound inhibits the reaction [sodium arsenite inhibits the reaction [Acetylcholine affects vasodilation]], in Aorta, Thoracic (PMID 17658639)
- the compound inhibits the reaction [Uric Acid inhibits the reaction [Acetylcholine affects vasodilation]], in Aorta, Thoracic (PMID 17658639)
- Glyburide inhibits the reaction [the compound inhibits the reaction [sodium arsenite inhibits the reaction [Acetylcholine affects vasodilation]]], in Aorta, Thoracic (PMID 17658639)
- Glyburide inhibits the reaction [the compound inhibits the reaction [Uric Acid inhibits the reaction [Acetylcholine affects vasodilation]]], in Aorta, Thoracic (PMID 17658639)

Compound: bis(maltolato)oxovanadium(IV) (MeSH C074212)
